Nps (MGI:MGI:3642232)
GO-CAM causal activity model. Organism: Mus musculus.

Annotated activities:
- Nps acts causally upstream of or within visual learning [direct assay: PMID 19429110]
- Nps acts causally upstream of or within positive regulation of action potential [direct assay: PMID 21437203]
- Nps has no recorded molecular function [no data found: GO_REF:0000015]
- Nps acts causally upstream of or within positive regulation of synaptic transmission, GABAergic [direct assay: PMID 21437203]
- Nps acts causally upstream of or within positive regulation of synaptic transmission, glutamatergic [direct assay: PMID 21437203]